Causal activity model. Organism: Homo sapiens.

1. G protein activity, enabled by ARL3 [GO_REF:0000024]
   input: PDE6D [GO_REF:0000024]
   occurs in: photoreceptor connecting cilium (part of retinal cell) [PMID 12417528]
   part of: protein localization to cilium [GO_REF:0000024]
   directly positively regulates (+) step 2 (PDE6D molecular carrier activity) [GO_REF:0000024]

2. molecular carrier activity, enabled by PDE6D [GO_REF:0000024]
   input: RPGR [PMID 27493202]
   occurs in: photoreceptor connecting cilium (part of retinal cell) [PMID 17496142]
   part of: protein localization to cilium [GO_REF:0000024]
   directly positively regulates (+) step 3 (RPGR guanyl-nucleotide exchange factor activity) [GO_REF:0000024]

3. guanyl-nucleotide exchange factor activity, enabled by RPGR [PMID 20631154]
   occurs in: photoreceptor connecting cilium [GO_REF:0000024]
   part of: cilium assembly (part of visual perception) [PMID 21933838]

Gene products: ARL3, PDE6D, RPGR

Model: PDE6D-mediated ciliary targeting transport of RPGR_Visual perception (Human)